# Fur regulon

Organism: Tolumonas auensis DSM 9187
Source: RegPrecise 3
Regulator type: Transcription factor
Regulation mode: repressor (activator)
Size: 21 genes in 8 operons
Method: comparative genomics reconstruction; positions are relative to the first gene's start codon

Regulated operons:
Operon Tola_2912
  Site: AGATGAAAAGGGTTATCAATA at -95 (score 5.3)
  Tola_2912: ferric uptake regulator family protein
Operon tonB1-exbB1-exbD1
  Site: AAATAATAATGGTTCTCATTA at -79 (score 5.9)
  tonB1 (Tola_1802): Ferric siderophore transport system, periplasmic binding protein TonB
  exbB1 (Tola_1801): Biopolymer transport protein ExbB
  exbD1 (Tola_1800): Biopolymer transport protein ExbD
Operon feoA-feoB-feoC
  Site: TATTAATAATGATTCTCAATA at -35 (score 5.5)
  feoA (Tola_2146): Ferrous iron transport protein A
  feoB (Tola_2145): Ferrous iron transport protein B
  feoC (Tola_2144): Ferrous iron transport protein C
Operon Tola_0678-PE36_17585-PE36_17590-PE36_17595-PE36_17600-Tola_0673
  Site: TATTGAGAATAATTATCAATA at -54 (score 5.8)
  Tola_0678: TonB-dependent receptor
  PE36_17585 (Tola_0677): Ferric anguibactin-binding protein
  PE36_17590 (Tola_0676): catechol siderophore ABC transporter, permease protein
  PE36_17595 (Tola_0675): ferric anguibactin transport system permease protein FatC
  PE36_17600 (Tola_0674): ferric anguibactin transport ATP-binding protein
  Tola_0673: ABC transporter domain protein
Operon fhuC-fhuD-fhuE
  Site: AATTGATAACAATTATCATCT at -60 (score 5.9)
  fhuC (Tola_1485): Ferric hydroxamate ABC transporter (TC 3.A.1.14.3), ATP-binding protein FhuC
  fhuD (Tola_1486): Ferric hydroxamate ABC transporter (TC 3.A.1.14.3), periplasmic substrate binding protein FhuD
  fhuE (Tola_1487): Ferric hydroxamate ABC transporter (TC 3.A.1.14.3), permease component FhuB
Operon fhuB
  Site: TAATGGGAATAGTTATCAGTA at -38 (score 5.1)
  fhuB (Tola_1489): ABC transporter ATP-binding protein YojI
Operon fbpA-fbpB-fbpC
  Sites: AAACGATATTTATTTTCATTT at -87 (score 5.6); AAATGATATCCGTTCTCATAT at -60 (score 5.5); TTATGATAATGATTCTCATTA at -37 (score 5.8)
  fbpA (Tola_2559): Ferric iron ABC transporter, iron-binding protein
  fbpB (Tola_2558): Ferric iron ABC transporter, permease protein
  fbpC (Tola_2557): Ferric iron ABC transporter, ATP-binding protein
Operon Tola_1488
  Site: TAATGCGAATGGTTATCAATA at -68 (score 5.4)
  Tola_1488: TonB-dependent siderophore receptor

Biological process: Iron homeostasis
Effector: Iron ion, (Fe2+)
Regulator family: FUR
Regulator locus tag: Tola_0857
Regulog: Fur - Psychromonadaceae/Aeromonadales
